Pathway figure: The Wnt signalling pathway in the energy metabolism of bone remodelling
Paper: The role of the Wnt signalling pathway in the energy metabolism of bone remodelling. Mengyuan Zhu, et al. Cell Prolif. 2022 Nov;55(11):e13309. PMC9628250, F2
Candidate Homo sapiens genes, from OCR of the figure and alias matching: CAT, CD36, GLS
Candidate Mus musculus genes, from OCR of the figure and alias matching: Acc, Cat, Cd36, Gls

Caption: Typical energy metabolism pathways in mammalian cells. Glucose is used not only for energy production but also for intermediate metabolites in biosynthesis. Glutamine can serve as a major energy source through oxidative phosphorylation in mitochondria. This process requires the conversion of glutamine to a‐ketoglutarate. Lipid metabolism begins with the entry of fatty acids into cells. Depending on the cellular energy status, fatty acids taken up through the plasma membrane are converted into fatty acyl‐CoAs and either directly into mitochondria for β‐oxidation or stored as lipids in lipogenic tissues such as adipose tissue and liver. Major biochemical pathways are shown in blue, with the main product of each pathway denoted in orange. Several key enzymes are highlighted in green. α‐KG, a‐ketoglutarate; ACC, acetyl‐CoA carboxylase; ACS, acyl‐CoA synthetase; CAT, carnitine acyl transferase; CPT1, carnitine palmitoyl‐CoA transferase 1; FABPpm, plasma membrane‐associated fatty‐acid binding protein; FATP, fatty acid transport proteins; Fructose‐6‐P, fructose‐6‐phosphate; G‐6‐P, glucose‐6‐phosphate; Gls, glutaminase; OAA, oxaloacetate; OXPHOS, oxidative phosphorylation
